Organism: Homo sapiens
Source: CollecTRI2
Regulator class: candidate transcription cofactor
Content: signed links from curated resources and from text mining of abstracts (ExTRI2); counts in brackets are statements of an increase or a decrease

Activated targets (41):
- AHR (aryl hydrocarbon receptor): ExTRI2; PMID 23997114
- AKT1 (AKT serine/threonine kinase 1): ExTRI2; PMID 29151287
- BCL2 (BCL2 apoptosis regulator): ExTRI2 (3 up, 0 down); PMID 16566921, 20023705, 15735760, 28572537, 26416353
- BCL2L1 (BCL2 like 1): ExTRI2; PMID 28572537
- BLMH (bleomycin hydrolase): ExTRI2; PMID 27878232
- BRCA1 (BRCA1 DNA repair associated): ExTRI2; PMID 25594072
- CACNA1B (calcium voltage-gated channel subunit alpha1 B): ExTRI2; PMID 33360835
- CAV1 (caveolin 1): ExTRI2 (2 up, 0 down); PMID 31341634, 25594072
- CCNB1 (cyclin B1): ExTRI2; PMID 24362530
- CDKN1A (cyclin dependent kinase inhibitor 1A): ExTRI2 (2 up, 0 down); PMID 26945917, 22227369, 16460827
- CIITA (class II major histocompatibility complex transactivator): ExTRI2; PMID 37957143
- CTNNB1 (catenin beta 1): ExTRI2; PMID 33860286
- CXCL8 (C-X-C motif chemokine ligand 8): ExTRI2; PMID 27489081
- CYP11A1 (cytochrome P450 family 11 subfamily A member 1): ExTRI2 (2 up, 0 down); PMID 21467194
- CYP11B1 (cytochrome P450 family 11 subfamily B member 1): ExTRI2 (2 up, 0 down); PMID 21467194
- CYP11B2 (cytochrome P450 family 11 subfamily B member 2): ExTRI2 (6 up, 0 down); PMID 15611122, 15666827, 21467194
- CYP1A1 (cytochrome P450 family 1 subfamily A member 1): ExTRI2; PMID 23997114
- DHX9 (DExH-box helicase 9): ExTRI2; PMID 15312759
- FOXA2 (forkhead box A2): ExTRI2; PMID 23118920
- IFNB1 (interferon beta 1): ExTRI2; PMID 31806367
- IGF1R (insulin like growth factor 1 receptor): ExTRI2; PMID 25448401
- IL2 (interleukin 2): ExTRI2 (3 up, 0 down); PMID 31666306, 18424718
- IL4 (interleukin 4): ExTRI2; PMID 18424718
- LATS1 (large tumor suppressor kinase 1): ExTRI2; PMID 34267330
- MDM2 (MDM2 proto-oncogene): ExTRI2; PMID 11384992, 22411991
- MMP3 (matrix metallopeptidase 3): ExTRI2; PMID 24531852
- MMP9 (matrix metallopeptidase 9): ExTRI2 (2 up, 1 down); PMID 29151287, 24531852, 22207709
- PARP1 (poly(ADP-ribose) polymerase 1): ExTRI2; PMID 27878232
- PLAGL2 (PLAG1 like zinc finger 2): ExTRI2; PMID 18655774
- RAC1 (Rac family small GTPase 1): ExTRI2 (3 up, 0 down); PMID 35974143, 29127148
- RANBP2 (RAN binding protein 2): ExTRI2; PMID 11709548, 15931224
- RANGAP1 (Ran GTPase activating protein 1): ExTRI2 (2 up, 1 down); PMID 27030546, 32536822, 21216249, 18691969
- SFTPC (surfactant protein C): ExTRI2 (2 up, 0 down); PMID 18655774
- SLC2A4 (solute carrier family 2 member 4): ExTRI2 (4 up, 0 down); PMID 16296343
- SMAD1 (SMAD family member 1): ExTRI2; PMID 18321803
- SMAD3 (SMAD family member 3): ExTRI2; PMID 22904261
- SMAD4 (SMAD family member 4): ExTRI2 (4 up, 0 down); PMID 12813045, 12740389, 18321803
- SUMO1 (small ubiquitin like modifier 1): ExTRI2 (7 up, 0 down); PMID 24531852, 19859084, 32536822, 23326329, 25448401, 29138839, 29151287
- TGFB1 (transforming growth factor beta 1): ExTRI2; PMID 26517826
- TP53 (tumor protein p53): ExTRI2; PMID 30024791
- VEGFA (vascular endothelial growth factor A): ExTRI2 (4 up, 0 down); PMID 31341634, 26665166, 24531852

Repressed targets (45):
- APEX1 (apurinic/apyrimidinic endodeoxyribonuclease 1): ExTRI2 (0 up, 2 down); PMID 12110916
- CASP3 (caspase 3): ExTRI2; PMID 28572537
- CD274 (CD274 molecule): ExTRI2; PMID 35615575
- CD44 (CD44 molecule (IN blood group)): ExTRI2; PMID 33244139
- CEBPA (CCAAT enhancer binding protein alpha): ExTRI2; PMID 17671234
- CEBPD (CCAAT enhancer binding protein delta): ExTRI2; PMID 20881252, 32997416
- CREBBP (CREB binding lysine acetyltransferase): ExTRI2; PMID 23395904
- CYP17A1 (cytochrome P450 family 17 subfamily A member 1): ExTRI2 (3 up, 1 down); PMID 21467194, 15666827
- EGR1 (early growth response 1): ExTRI2 (1 up, 1 down); PMID 21998680
- ELK1 (ETS transcription factor ELK1): ExTRI2; PMID 23395904
- ESR1 (estrogen receptor 1): ExTRI2 (2 up, 3 down); PMID 31341634, 19287951
- FANCA (FA complementation group A): ExTRI2; PMID 25751062
- FHIT (fragile histidine triad diadenosine triphosphatase): ExTRI2 (0 up, 2 down); PMID 15246872
- GCLC (glutamate-cysteine ligase catalytic subunit): ExTRI2; PMID 24296246
- GCLM (glutamate-cysteine ligase modifier subunit): ExTRI2; PMID 24296246
- GJA1 (gap junction protein alpha 1): ExTRI2; PMID 29956745
- IFNA1 (interferon alpha 1): ExTRI2; PMID 21199872
- IL17A (interleukin 17A): ExTRI2 (0 up, 2 down); PMID 33504619, 30375383, 29472640
- IL6 (interleukin 6): ExTRI2; PMID 33244139
- IRF1 (interferon regulatory factor 1): ExTRI2 (0 up, 4 down); PMID 18955028
- ITGAM (integrin subunit alpha M): ExTRI2; PMID 35152350
- KCNH2 (potassium voltage-gated channel subfamily H member 2): ExTRI2; PMID 28525371
- MAPK7 (mitogen-activated protein kinase 7): ExTRI2 (1 up, 3 down); PMID 18218985, 18467627
- MIR30E (microRNA 30e): ExTRI2; PMID 19223510
- MMP2 (matrix metallopeptidase 2): ExTRI2; PMID 29151287
- NANOG (Nanog homeobox): ExTRI2; PMID 22745796
- NOS2 (nitric oxide synthase 2): ExTRI2; PMID 19323834
- NOX1 (NADPH oxidase 1): ExTRI2 (0 up, 2 down); PMID 29138839
- NR3C2 (nuclear receptor subfamily 3 group C member 2): ExTRI2 (3 up, 1 down); PMID 17105732
- NUP62 (nucleoporin 62): ExTRI2; PMID 33041800
- PCNA (proliferating cell nuclear antigen): ExTRI2; PMID 29151287, 17081974
- PPARG (peroxisome proliferator activated receptor gamma): ExTRI2 (1 up, 1 down); PMID 26192107, 15123625
- SCN5A (sodium voltage-gated channel alpha subunit 5): ExTRI2 (0 up, 2 down); PMID 30772377, 32315024
- SCN9A (sodium voltage-gated channel alpha subunit 9): ExTRI2; PMID 23836888, 34757807
- SIRT1 (sirtuin 1): ExTRI2 (1 up, 5 down); PMID 31341634, 23704280, 33860286
- SLC6A3 (solute carrier family 6 member 3): ExTRI2 (3 up, 1 down); PMID 30828290
- SNCA (synuclein alpha): ExTRI2 (1 up, 1 down); PMID 30197588, 32887693
- SOX4 (SRY-box transcription factor 4): ExTRI2 (0 up, 2 down); PMID 16631117
- SOX6 (SRY-box transcription factor 6): ExTRI2; PMID 16442531
- SOX9 (SRY-box transcription factor 9): ExTRI2; PMID 24155239
- SP100 (SP100 nuclear body protein): ExTRI2; PMID 11792325, 19635459, 18691969
- SREBF2 (sterol regulatory element binding transcription factor 2): ExTRI2 (0 up, 2 down); PMID 33677747
- STAR (steroidogenic acute regulatory protein): ExTRI2 (1 up, 3 down); PMID 19744555
- TOP2B (DNA topoisomerase II beta): ExTRI2; PMID 12832072
- UCP1 (uncoupling protein 1): ExTRI2; PMID 26192107

Targets with no sign in the literature, given a positive sign by the database's default rules (47):
- DPYSL2 (dihydropyrimidinase like 2): ExTRI2; PMID 23510938
- MSH4 (mutS homolog 4): ExTRI2; PMID 34214491
- KCNA5 (potassium voltage-gated channel subfamily A member 5): ExTRI2; PMID 17261810
- ZHX1 (zinc fingers and homeoboxes 1): ExTRI2; PMID 23686912
- PTBP2 (polypyrimidine tract binding protein 2): ExTRI2; PMID 24286314
- TOP2A (DNA topoisomerase II alpha): ExTRI2; PMID 10862613
- DHFR (dihydrofolate reductase): ExTRI2; PMID 18067453
- ETV6 (ETS variant transcription factor 6): ExTRI2; PMID 10377438
- TYMS (thymidylate synthetase): ExTRI2; PMID 18067453
- FN1 (fibronectin 1): ExTRI2; PMID 33860286
- EREG (epiregulin): ExTRI2; PMID 24176171
- JUN (Jun proto-oncogene, AP-1 transcription factor subunit): ExTRI2; PMID 12077349
- CANX (calnexin): ExTRI2; PMID 25586181
- NFKBIA (NFKB inhibitor alpha): ExTRI2; PMID 27561301
- CNTN3 (contactin 3): ExTRI2; PMID 24340067
- RCOR1 (REST corepressor 1): ExTRI2; PMID 29555846
- CLDN2 (claudin 2): ExTRI2; PMID 22731716
- NSMCE2 (NSE2 SUMO ligase component of SMC5/6 complex): ExTRI2; PMID 32536822
- CXCR4 (C-X-C motif chemokine receptor 4): ExTRI2; PMID 20023705
- SUMO2 (small ubiquitin like modifier 2): ExTRI2; PMID 32536822
- DNM1L (dynamin 1L): ExTRI2; PMID 14972687, 19638400
- TRPS1 (transcriptional repressor GATA binding 1): ExTRI2; PMID 23772552, 17391059
- LMNA (lamin A/C): ExTRI2; PMID 30744690
- HMGA1 (high mobility group AT-hook 1): ExTRI2; PMID 17350957
- UBA2 (ubiquitin like modifier activating enzyme 2): ExTRI2; PMID 32536822
- BHLHE40 (basic helix-loop-helix family member e40): ExTRI2; PMID 11278694
- AR (androgen receptor): ExTRI2; PMID 12077349
- CDC42 (cell division cycle 42): ExTRI2; PMID 20023705
- SHMT1 (serine hydroxymethyltransferase 1): ExTRI2; PMID 17446168
- FAS (Fas cell surface death receptor): ExTRI2; PMID 10068040
- PML (PML nuclear body scaffold): ExTRI2; PMID 15608651
- SALL1 (spalt like transcription factor 1): ExTRI2; PMID 12200128
- HSPA1A (heat shock protein family A (Hsp70) member 1A): ExTRI2; PMID 19779455
- GTF2IRD1 (GTF2I repeat domain containing 1): ExTRI2; PMID 23145142
- SAE1 (SUMO1 activating enzyme subunit 1): ExTRI2; PMID 32536822
- GLIS3 (GLIS family zinc finger 3): ExTRI2; PMID 30094379
- AXIN1 (axin 1): ExTRI2; PMID 37029301
- RGPD2 (RANBP2 like and GRIP domain containing 2): ExTRI2; PMID 11709548
- MIR200C (microRNA 200c): ExTRI2; PMID 25791170
- NOBOX (NOBOX oogenesis homeobox): ExTRI2; PMID 31704792
- FOXM1 (forkhead box M1): ExTRI2; PMID 25462159
- DAXX (death domain associated protein): ExTRI2; PMID 11112409
- PAPOLA (poly(A) polymerase alpha): ExTRI2; PMID 18281463
- API5 (apoptosis inhibitor 5): ExTRI2; PMID 34372697
- STAT4 (signal transducer and activator of transcription 4): ExTRI2; PMID 36626227
- LCP2 (lymphocyte cytosolic protein 2): ExTRI2; PMID 31666306
- HSF2 (heat shock transcription factor 2): ExTRI2; PMID 27030546, 18211895

Regulator: UBE2I (ubiquitin conjugating enzyme E2 I)
